BORCS8-MEF2B (MEF2BNB-MEF2B readthrough)
Signalling relations curated in SPIKE. Organism: Homo sapiens.

Interacts with: TEX11 (IP) [PMID 16713569]